L-ribulose-5-phosphate 4-epimerase
KEGG reaction R05850

Equation
L-Ribulose 5-phosphate <=> D-Xylulose 5-phosphate

Compounds
D-Xylulose 5-phosphate (C00231, C5H11O8P)
L-Ribulose 5-phosphate (C01101, C5H11O8P)

Substrate-product pairs
D-Xylulose 5-phosphate / L-Ribulose 5-phosphate (RC01479)

Pathways
Pentose and glucuronate interconversions (map00040)
Ascorbate and aldarate metabolism (map00053)
Metabolic pathways (map01100)
Microbial metabolism in diverse environments (map01120)

Modules
Ascorbate degradation, ascorbate => D-xylulose-5P (M00550)

Enzymes
L-ribulose-5-phosphate 4-epimerase (EC 5.1.3.4)

Orthologs
L-ribulose-5-phosphate 4-epimerase (araD, ulaF, K03077): E. coli araD, sgbE, ulaF

Cross-references
RHEA: 22371
